Notch4
Organism: Mus musculus
Protein name: Neurogenic locus notch homolog protein 4

Ligands in cell-cell communication lists:
- Jag1 (Protein jagged-1): listed by Baccin 2020, Cain 2020, CellChatDB v2, CellTalkDB, ConnectomeDB2025, Ding 2016, LIANA mouse consensus, NicheNet v1, OmniPath ligrecextra, Skelly 2018; NOTCH signalling; cell-cell contact; stimulation; membrane ligand; curators' verdict: not expressed; PMID 22353464, 29627423, 10964583, 36044575, 29910816, 24563863, 16921404, 22363130, 22330899
- Dll4 (Delta-like protein 4): listed by Baccin 2020, Cain 2020, CellChatDB v2, CellTalkDB, Ding 2016, LIANA mouse consensus, NicheNet v1, OmniPath ligrecextra, Skelly 2018; NOTCH signalling; cell-cell contact; stimulation; membrane ligand; curators' verdict: not expressed; PMID 22353464, 11134954, 12814948, 16219802, 16921404, 10837027, 18988627, 23331499
- Dll1 (Delta-like protein 1): listed by Cain 2020, CellChatDB v2, CellTalkDB, Ding 2016, LIANA mouse consensus, NicheNet v1, OmniPath ligrecextra, Skelly 2018; NOTCH signalling; cell-cell contact; stimulation; PMID 22353464, 16921404, 29910816
- Dll3 (Delta-like protein 3): listed by Cain 2020, CellChatDB v2, CellTalkDB, Ding 2016, LIANA mouse consensus, NicheNet v1, OmniPath ligrecextra, Skelly 2018; NOTCH signalling; cell-cell contact; stimulation; PMID 22353464, 16921404, 29910816
- Jag2 (Protein jagged-2): listed by Cain 2020, CellChatDB v2, CellTalkDB, Ding 2016, LIANA mouse consensus, NicheNet v1, OmniPath ligrecextra, Skelly 2018; NOTCH signalling; cell-cell contact; stimulation; PMID 22353464, 16921404, 29910816
- Dlk1 (Protein delta homolog 1): listed by Cain 2020, CellChatDB v2, Ding 2016, LIANA mouse consensus, NicheNet v1, Skelly 2018; NOTCH signalling; cell-cell contact; PMID 22353464
- Psen1 (Presenilin-1): listed by Cain 2020, CellTalkDB, LIANA mouse consensus, NicheNet v1, OmniPath ligrecextra, Skelly 2018; predicted; stimulation; PMID 11518718
- Thbs2 (Thrombospondin-2): listed by Cain 2020, LIANA mouse consensus, OmniPath ligrecextra, Skelly 2018; PMID 32196115
- A7VMS6: listed by OmniPath ligrecextra; PMID 32196115
- H2-D1 (H-2 class I histocompatibility antigen, D-B alpha chain): listed by OmniPath ligrecextra; PMID 32196115
- H2-Q10 (H-2 class I histocompatibility antigen, Q10 alpha chain): listed by OmniPath ligrecextra; PMID 32196115
- H2-Q7 (H-2 class I histocompatibility antigen, Q7 alpha chain): listed by OmniPath ligrecextra; PMID 32196115
- Q925U3: listed by OmniPath ligrecextra; PMID 22353464